Organism: Mus musculus

Receptors in cell-cell communication lists:
Vcam1 (Vascular cell adhesion protein 1): listed by Baccin 2020, CellChatDB v2; VCAM signalling; cell-cell contact; KEGG: mmu04514; membrane ligand; curators' verdict: correct; PMID 16988024

Ligand: Itga9+Itgb1